SynGO synapse annotation of Nppa
GO-CAM causal activity model. Organism: Rattus norvegicus.
Rationale: Figure 1: Bath application of ANP decreased the frequency of isolated glycinergic sIPSCs significantly (1Ba and 1Ca) without affecting their amplitude distribution (1Bb and 1Cb). Figure 4: Bath application of anantin, a NPR-A specific antagonist inhibits the effect of ANP on both sIPSCs and eIPSCs. 11/01/2021 Dnyanada: The paper shows that the neuropeptide ANP plays a role in presynaptic modulation of glycinergic transmission in spinal neurons.. Experimental description: Wistar rats (11-19 days old) were used in this study.
Gene products: Nppa

Annotated activities:
1. activity of Nppa [cell-based assay, over expression analysis, patch-clamp recording, pharmacological assay: PMID 24060848]
   part of: synaptic signaling via neuropeptide (occurs in glycinergic synapse (part of spinal cord)) [PMID 24060848]